Reaction: Unknown + ADP = alpha-D-manno-heptulopyranose + ATP
Not balanced or not checked.
Compounds:
- Unknown (MNXM1104963; sabiorkM:7)
- ADP (MNXM40333; chebi:456216), C10H12N5O10P2, charge -3, SMILES NC1=NC=NC2=C1N=CN2[C@@H]1O[C@H](COP(=O)([O-])OP(=O)([O-])[O-])[C@@H](O)[C@H]1O
- alpha-D-manno-heptulopyranose (MNXM1364329; chebi:28657), C7H14O7, charge 0, SMILES OC[C@H]1O[C@@](O)(CO)[C@@H](O)[C@@H](O)[C@@H]1O
- ATP (MNXM3; chebi:30616), C10H12N5O13P3, charge -4, SMILES NC1=NC=NC2=C1N=CN2[C@@H]1O[C@H](COP(=O)([O-])OP(=O)([O-])OP(=O)([O-])[O-])[C@@H](O)[C@H]1O

The same reaction in each source database:
- SABIO-RK: ATP + alpha-D-Mannoheptulopyranose = Unknown + ADP

Names: sedoheptulokinase
EC numbers: 2.7.1.14 (sedoheptulokinase)
Source identifiers: SABIO-RK 15740
MetaNetX MNXR195126
